Organism: Homo sapiens

Complexes listed under this subunit:
[this subunit] x4 [PDB; PDB:7yid, PDB:7yij, PDB:7yig, PDB:7yie, PDB:7yif, PDB:7yih]

Subunit: KCNH5